Ligand: Pdgfb
Organism: Mus musculus
Protein name: Platelet-derived growth factor subunit B

Receptors in cell-cell communication lists:
1. Pdgfra (Platelet-derived growth factor receptor alpha): listed by Baccin 2020, Cain 2020, CellChatDB v2, CellTalkDB, ConnectomeDB2025, Ding 2016, NicheNet v1, Skelly 2018, Yuzwa 2016; PDGF signalling; secreted signaling; inferred from the human pair; GrowthFactor; secreted ligand; curators' verdict: correct; PMID 15207812, 15207811, 2544881
2. Pdgfrb (Platelet-derived growth factor receptor beta): listed by Baccin 2020, Cain 2020, CellChatDB v2, CellTalkDB, ConnectomeDB2025, Ding 2016, NicheNet v1, Skelly 2018, Yuzwa 2016; PDGF signalling; secreted signaling; inferred from the human pair; GrowthFactor; secreted ligand; curators' verdict: correct; PMID 15207812, 7543232, 11870082, 11903042
3. Lrp1 (Prolow-density lipoprotein receptor-related protein 1): listed by Baccin 2020, Cain 2020, CellTalkDB, ConnectomeDB2025, LIANA mouse consensus, NicheNet v1, Skelly 2018, Yuzwa 2016; inferred from the human pair; predicted; GrowthFactor; secreted ligand; curators' verdict: incorrect; PMID 12690199, 11854294
4. Art1 (GPI-linked NAD(P)(+)--arginine ADP-ribosyltransferase 1): listed by Baccin 2020, Cain 2020, LIANA mouse consensus, Skelly 2018; GrowthFactor; ecm ligand; curators' verdict: not expressed; PMID 11498506
5. Itgav (Integrin alpha-V): listed by Cain 2020, LIANA mouse consensus, Skelly 2018
6. S1pr1 (Sphingosine 1-phosphate receptor 1): listed by Cain 2020, LIANA mouse consensus, Skelly 2018
7. Lyve1 (Lymphatic vessel endothelial hyaluronic acid receptor 1): listed by NicheNet v1; predicted
8. Nrp1 (Neuropilin-1): listed by NicheNet v1; predicted
9. Pdgfra+Pdgfrb: listed by LIANA mouse consensus
10. Pik3cb (Phosphatidylinositol 4,5-bisphosphate 3-kinase catalytic subunit beta isoform): listed by NicheNet v1; predicted